TOR2A: pathway-derived functional interactions
Reactome functional interaction network. Organism: Homo sapiens.

TOR2A inhibits (-) [inhibition] SNCA.
TOR2A is functionally linked, without direction, to [same reaction] HSPA1B, HSPA1L, HSPA2, HSPA5, HSPA6, HSPA8, HSPA9, SNCB.